Regulated entity: C1QB
Type: protein
Organism: Homo sapiens
Identifier: P02746
Protein name: Complement C1q subcomponent subunit B

Curated causal relations that act on it:
- C1QBP (Complement component 1 Q subcomponent-binding protein, mitochondrial) down-regulates the activity of C1QB by binding; target in Complement C1q.
  Evidence (PMID 28018340): Previous studies have shown that gC1qR inhibits aggregated IgG-mediated complement activation by binding to the gC1q site on C1q, thereby preventing IgG from binding to the gh's (28), suggesting that the binding sites for gC1qR and IgG on C1q may be identical or at least overlapping.